PDLIM1-E-cadherin-beta-catenin complex
Homo sapiens, CORUM

Synonyms: PDLIM1-CDH1-CTNNB1 complex
Functions: regulation of protein complex stability
Disease: Colorectal cancer (PMID:26701804).
Purification: coimmunoprecipitation
Reference: PMID 26701804

Subunits (3):
- CDH1 (cadherin 1): Cadherin-1
- CTNNB1 (catenin beta 1): Catenin beta-1
- PDLIM1 (PDZ and LIM domain 1): PDZ and LIM domain protein 1
